N-acetylneuraminate degradation in Listeria monocytogenes serotype 4a (strain HCC23)

Class: Amino-sugar metabolism

Sub-pathway: D-fructose 6-phosphate from N-acetylneuraminate
Step 3 of 5: N-acetylmannosamine-6-phosphate 2-epimerase, gene nanE (LMHCC_2724), UniProt B8DD13, EC 5.1.3.9
  an N-acyl-D-mannosamine 6-phosphate => an N-acyl-D-glucosamine 6-phosphate [RHEA:23932]
  aldehydo-N-acetyl-D-mannosamine 6-phosphate => N-acetyl-D-glucosamine 6-phosphate [RHEA:25257]
  Evidence for the pathway: by sequence model
Step 5 of 5: Glucosamine-6-phosphate deaminase, gene nagB (LMHCC_1665), UniProt B8DEH8, EC 3.5.99.6
  alpha-D-glucosamine 6-phosphate + H2O = beta-D-fructose 6-phosphate + NH4(+) [RHEA:12172]
  Function: Catalyzes the reversible isomerization-deamination of glucosamine 6-phosphate (GlcN6P) to form fructose 6-phosphate (Fru6P) and ammonium ion.
  Evidence for the pathway: by sequence model
